TMED9 (transmembrane emp24 protein transport domain containing 9)
Signalling relations curated in SPIKE. Organism: Homo sapiens.

- Interacts with: IKBKE (Y2H) [PMID 17145710]